Pathway figure: Schematic diagram of T‐2 toxin exploits gut‐derived Staphylococcus saprophyticus to disrupt hepatic macrophage homeostasis
Paper: T‐2 Toxin Exploits Gut‐Derived Staphylococcus Saprophyticus to Disrupt Hepatic Macrophage Homeostasis. Yuanyuan Zhu, et al. Adv Sci (Weinh). 2025 Nov;12(43). PMC12631815, F9
Possible Homo sapiens genes, matched automatically to the figure's text: CCL2, NOD2, ATG16L1

Caption: The schematic diagram of T‐2 toxin exploits gut‐derived Staphylococcus saprophyticus to disrupt hepatic macrophage homeostasis. The T‐2 toxin facilitates the proliferation of the opportunistic pathogen S. saprophyticus in the gut, subsequently enabling its translocation to the liver by breaching the intestinal barrier. The translocated S. saprophyticus activates the NOD2 signaling pathway in Kupffer cells (KCs), thereby augmenting autophagic processes within these cells and promoting the secretion of the chemokine CCL2. This cascade of events promotes the recruitment of monocytes and their differentiation into monocyte‐derived macrophages (MoMFs), while also driving the polarization of macrophages towards a pro‐inflammatory M1 phenotype. Collectively, these processes culminate in the disruption of hepatic macrophage homeostasis
